MNXR110606: R06878

Reaction: 3,3'-dibromobisphenol A = 3-monobromobisphenol A + bromide
Not balanced or not checked.
Compounds:
- 3,3'-dibromobisphenol A (MNXM6769; chebi:33219), C15H14Br2O2, charge 0, SMILES CC(C)(C1=CC=C(O)C(Br)=C1)C1=CC(Br)=C(O)C=C1
- 3-monobromobisphenol A (MNXM6831; chebi:33220), C15H15BrO2, charge 0, SMILES CC(C)(C1=CC=C(O)C=C1)C1=CC=C(O)C(Br)=C1
- bromide (MNXM740736; chebi:15858), Br, charge -1, SMILES [Br-]
EC numbers: 1.97.1.-

The same reaction in each source database:
- KEGG R06878: Dibromobisphenol A <=> Monobromobisphenol A + Hydrobromic acid
- ModelSEED rxn04687 (R06878): H+ + Dibromobisphenol A = HBr + Monobromobisphenol A
